SH3GLB1: innate immunity interactions
Curated in InnateDB. Organism: Homo sapiens.

APP interacts with SH3GLB1 (physical association). protein array, PMID 21832049
BECN1 interacts with SH3GLB1 (physical association). coimmunoprecipitation, epithelial cell, embryonic kidney cell line, PMID 17891140
GADD45A interacts with SH3GLB1 (physical association). coimmunoprecipitation, epithelial cell, embryonic kidney cell line, PMID 21988832; affinity chromatography technology, PMID 21988832
UVRAG interacts with SH3GLB1 (physical association). anti tag coimmunoprecipitation, epithelial cell, embryonic kidney cell line, PMID 17891140